HBV components interact with DDR pathways and proteins
Hepatitis B Virus and DNA Damage Response: Interactions and Consequences for the Infection. Andoni Gómez-Moreno, et al. Viruses. 2017 Oct;9(10):304. PMC5691655, Figure 2

HBV components interact with DDR pathways and proteins. HBx arrests p53 in the cytoplasm and interacts with different factors in the nucleus e.g., DDB1, XPB, XPD, and TFIIH. HBx interaction with TFIIH components XPB and XPD interferes with TC-NER activity. HBx-DDB1 interaction induces Smc5/6 degradation, thereby allowing transcription from cccDNA. Accumulation of wild-type HBsAg and PreS mutant proteins in the ER induces Ogg1 expression through ER Stress and oxidative damage, thereby activating BER pathway. On the other hand, they inhibit NBS1 nuclear translocation affecting DSBR. Proteins of different DDR pathways are represented with different colours: TC-NER in green, DSBR in pink, and BER in yellow. Red bars mean inhibition.

Possible Homo sapiens genes, matched automatically to the figure's text: OGG1, SMC6, SMC5, DDB1
